One subsystem of OptFlux repository model iBif452, a genome-scale metabolic model of an organism that the file does not name: 10 reactions and 4 genes.

- ATP_C10H16N5O13P3 [cytosol] + H+ [extraorganism] + Coenzyme A_C21H36N7O16P3S [cytosol] + Decanoate (n-C10:0)_C10H20O2 [extraorganism] -> H+ [cytosol] + Diphosphate_H4O7P2 [cytosol] + AMP_C10H14N5O7P [cytosol] + Decanoyl-CoA (n-C10:0CoA)_C31H54N7O17P3S [cytosol]. fatty-acid-CoA ligase (decanoate transport via vectoral Co-A coupling), encoded by BIFADO_01222 and BIFADO_01227 and BIFADO_01288 and BIFADO_01578.
- ATP_C10H16N5O13P3 [cytosol] + H+ [extraorganism] + Coenzyme A_C21H36N7O16P3S [cytosol] + Dodecanoate (n-C12:0)_C12H24O2 [extraorganism] -> H+ [cytosol] + Diphosphate_H4O7P2 [cytosol] + AMP_C10H14N5O7P [cytosol] + Dodecanoyl-CoA (n-C12:0CoA)_C33H58N7O17P3S [cytosol]. fatty-acid-CoA ligase (dodecanoate transport via vectoral Co-A coupling), encoded by BIFADO_01222 and BIFADO_01227 and BIFADO_01288 and BIFADO_01578.
- ATP_C10H16N5O13P3 [cytosol] + H+ [extraorganism] + Coenzyme A_C21H36N7O16P3S [cytosol] + tetradecanoate (n-C14:0)_C14H28O2 [extraorganism] -> H+ [cytosol] + Diphosphate_H4O7P2 [cytosol] + AMP_C10H14N5O7P [cytosol] + Tetradecanoyl-CoA (n-C14:0CoA)_C35H62N7O17P3S [cytosol]. fatty-acid-CoA ligase (tetradecanoate transport via vectoral Co-A coupling), encoded by BIFADO_01222 and BIFADO_01227 and BIFADO_01288 and BIFADO_01578.
- ATP_C10H16N5O13P3 [cytosol] + H+ [extraorganism] + Coenzyme A_C21H36N7O16P3S [cytosol] + tetradecenoate (n-C14:1)_C14H25O2 [extraorganism] -> H+ [cytosol] + Diphosphate_H4O7P2 [cytosol] + AMP_C10H14N5O7P [cytosol] + Tetradecenoyl-CoA (n-C14:1CoA)_C35H56N7O17P3S [cytosol]. fatty-acid-CoA ligase (tetradecenoate transport via vectoral Co-A coupling), encoded by BIFADO_01222 and BIFADO_01227 and BIFADO_01288 and BIFADO_01578.
- ATP_C10H16N5O13P3 [cytosol] + H+ [extraorganism] + Coenzyme A_C21H36N7O16P3S [cytosol] + Hexadecanoate (n-C16:0)_C16H32O2 [extraorganism] -> H+ [cytosol] + Diphosphate_H4O7P2 [cytosol] + AMP_C10H14N5O7P [cytosol] + Palmitoyl-CoA (n-C16:0CoA)_C37H66N7O17P3S [cytosol]. fatty-acid-CoA ligase (hexadecanoate transport via vectoral Co-A coupling), encoded by BIFADO_01222 and BIFADO_01227 and BIFADO_01288 and BIFADO_01578.
- ATP_C10H16N5O13P3 [cytosol] + H+ [extraorganism] + Coenzyme A_C21H36N7O16P3S [cytosol] + Hexadecenoate (n-C16:1)_C16H29O2 [extraorganism] -> H+ [cytosol] + Diphosphate_H4O7P2 [cytosol] + AMP_C10H14N5O7P [cytosol] + Hexadecenoyl-CoA (n-C16:1CoA)_C37H60N7O17P3S [cytosol]. fatty-acid-CoA ligase (hexadecenoate transport via vectoral Co-A coupling), encoded by BIFADO_01222 and BIFADO_01227 and BIFADO_01288 and BIFADO_01578.
- ATP_C10H16N5O13P3 [cytosol] + H+ [extraorganism] + Coenzyme A_C21H36N7O16P3S [cytosol] + octadecanoate (n-C18:0)_C18H36O2 [extraorganism] -> H+ [cytosol] + Diphosphate_H4O7P2 [cytosol] + AMP_C10H14N5O7P [cytosol] + Stearoyl-CoA (n-C18:0CoA)_C39H70N7O17P3S [cytosol]. fatty-acid-CoA ligase (octadecanoate transport via vectoral Co-A coupling), encoded by BIFADO_01222 and BIFADO_01227 and BIFADO_01288 and BIFADO_01578.
- ATP_C10H16N5O13P3 [cytosol] + H+ [extraorganism] + Coenzyme A_C21H36N7O16P3S [cytosol] + octadecenoate (n-C18:1)_C18H33O2 [extraorganism] -> H+ [cytosol] + Diphosphate_H4O7P2 [cytosol] + AMP_C10H14N5O7P [cytosol] + Octadecenoyl-CoA (n-C18:1CoA)_C39H64N7O17P3S [cytosol]. fatty-acid-CoA ligase (octadecenoate transport via vectoral Co-A coupling), encoded by BIFADO_01222 and BIFADO_01227 and BIFADO_01288 and BIFADO_01578.
- ATP_C10H16N5O13P3 [cytosol] + H+ [extraorganism] + Coenzyme A_C21H36N7O16P3S [cytosol] + Hexanoate (n-C6:0)_C6H12O2 [extraorganism] -> H+ [cytosol] + Diphosphate_H4O7P2 [cytosol] + AMP_C10H14N5O7P [cytosol] + Hexanoyl-CoA (n-C6:0CoA)_C27H46N7O17P3S [cytosol]. fatty-acid-CoA ligase (hexanoate transport via vectoral Co-A coupling), encoded by BIFADO_01222 and BIFADO_01227 and BIFADO_01288 and BIFADO_01578.
- ATP_C10H16N5O13P3 [cytosol] + H+ [extraorganism] + Coenzyme A_C21H36N7O16P3S [cytosol] + octanoate (n-C8:0)_C8H16O2 [extraorganism] -> H+ [cytosol] + Diphosphate_H4O7P2 [cytosol] + AMP_C10H14N5O7P [cytosol] + Octanoyl-CoA (n-C8:0CoA)_C29H50N7O17P3S [cytosol]. fatty-acid-CoA ligase (octanoate transport via vectoral Co-A coupling), encoded by BIFADO_01222 and BIFADO_01227 and BIFADO_01288 and BIFADO_01578.

Subsystem: Membrane Lipid Metabolism